Pathway: L-tryptophan biosynthesis
Organism: Petrotoga mobilis (strain DSM 10674 / SJ95)

Class: Amino-acid biosynthesis

Sub-pathway: L-tryptophan from chorismate
Step 2 of 5: Anthranilate phosphoribosyltransferase, gene trpD (Pmob_1211), UniProt A9BHQ6, EC 2.4.2.18
  N-(5-phospho-beta-D-ribosyl)anthranilate + diphosphate = 5-phospho-alpha-D-ribose 1-diphosphate + anthranilate [RHEA:11768]
  Cofactors: Mg(2+)
  Function: Catalyzes the transfer of the phosphoribosyl group of 5-phosphorylribose-1-pyrophosphate (PRPP) to anthranilate to yield N-(5'-phosphoribosyl)-anthranilate (PRA).
  Evidence for the pathway: by sequence model
Step 3 of 5: N-(5'-phosphoribosyl)anthranilate isomerase, gene trpF (Pmob_1209), UniProt A9BHQ4, EC 5.3.1.24
  N-(5-phospho-beta-D-ribosyl)anthranilate = 1-(2-carboxyphenylamino)-1-deoxy-D-ribulose 5-phosphate [RHEA:21540]
  Evidence for the pathway: by sequence model
Step 4 of 5: Indole-3-glycerol phosphate synthase, gene trpC (Pmob_1210), UniProt A9BHQ5, EC 4.1.1.48
  1-(2-carboxyphenylamino)-1-deoxy-D-ribulose 5-phosphate + H(+) = (1S,2R)-1-C-(indol-3-yl)glycerol 3-phosphate + CO2 + H2O [RHEA:23476]
  Evidence for the pathway: by sequence model
Step 5 of 5: Tryptophan synthase alpha chain, gene trpA (Pmob_1207), UniProt A9BHQ2, EC 4.2.1.20
  (1S,2R)-1-C-(indol-3-yl)glycerol 3-phosphate + L-serine = D-glyceraldehyde 3-phosphate + L-tryptophan + H2O [RHEA:10532]
  Function: The alpha subunit is responsible for the aldol cleavage of indoleglycerol phosphate to indole and glyceraldehyde 3-phosphate.
  Evidence for the pathway: by sequence model
